Ortholog: F420H2:quinone oxidoreductase subunit H
KEGG ortholog K22175
Symbol: fqoH
EC: 1.1.98.4

[Functional classification]
- KEGG Orthology (KO) > Not Included in Pathway or Brite > Unclassified: metabolism > Enzymes with EC numbers
- Enzymes > 1. Oxidoreductases > 1.1  Acting on the CH-OH group of donors > 1.1.98  With other, known, physiological acceptors > 1.1.98.4  F420H2:quinone oxidoreductase

[Cross-references]
- COG: COG1005
- GO: 0052755

[References]
- Bruggemann H et al. Structure of the F420H2:quinone oxidoreductase of Archaeoglobus fulgidus identification and overproduction of the F420H2-oxidizing subunit. Eur J Biochem 267:5810-4 (2000) doi:10.1046/j.1432-1327.2000.01657.x
